Class: voltage-gated ion channel

Ligands:
Endogenous: pregnenolone sulphate (activator, non-selective; human; PMID 21278253)
Endogenous: Zn2+ (channel blocker, non-selective; pIC50 6.0; human)

Target: TRPM1
Family: Transient Receptor Potential channels (TRP)
Genes: human TRPM1; mouse Trpm1; rat Trpm1